CMP-legionaminate biosynthesis I (MetaCyc pathway; reactions matched in BKMS-react)

- phosphoglucosamine mutase (EC 5.4.2.10) [Escherichia coli K-12 glmM; Bacillus subtilis subsp. subtilis str. 168 glmM]; phosphogalactosamine mutase (EC 5.4.2.13); phosphoglucomutase (alpha-D-glucose-1,6-bisphosphate-dependent) (EC 5.4.2.2) [Homo sapiens PGM1, PGM2; Mus musculus Pgm1, Pgm2; Saccharomyces cerevisiae S288C PGM1, PGM2; Escherichia coli K-12 pgm; Arabidopsis thaliana At1g23190, At1g70730, PGMP; Bacillus subtilis subsp. subtilis str. 168 pgcA]; phosphoacetylglucosamine mutase (EC 5.4.2.3) [Homo sapiens PGM3; Mus musculus Pgm3; Saccharomyces cerevisiae S288C PCM1; Arabidopsis thaliana DRT101]; phosphomannomutase (EC 5.4.2.8) [Homo sapiens PMM1, PMM2; Mus musculus Pmm1, Pmm2; Saccharomyces cerevisiae S288C SEC53; Escherichia coli K-12 manB; Arabidopsis thaliana PMM]: alpha-D-glucosamine 1-phosphate = D-glucosamine 6-phosphate
   note: intermediate (alpha-D-glucosamine 1,6-bisphosphate); natural substrates
   ids: KEGG R02060; MetaCyc 5.4.2.10-RXN; SABIO-RK 2077; BRENDA BR22836,BS141667
- glutamine-fructose-6-phosphate transaminase (isomerizing) (EC 2.6.1.16) [Homo sapiens GFPT1, GFPT2; Mus musculus Gfpt1, Gfpt2; Saccharomyces cerevisiae S288C GFA1, YMR084W; Escherichia coli K-12 glmS; Arabidopsis thaliana GFAT1; Bacillus subtilis subsp. subtilis str. 168 glmS]: L-glutamine + D-fructose 6-phosphate = L-glutamate + D-glucosamine 6-phosphate
   note: natural substrates
   ids: KEGG R00768; MetaCyc L-GLN-FRUCT-6-P-AMINOTRANS-RXN; SABIO-RK 33; BRENDA BR47674
- N,N'-diacetyllegionaminate synthase (EC 2.5.1.101): 2,4-diacetamido-2,4,6-trideoxy-alpha-D-mannopyranose + phosphoenolpyruvate + H2O = N,N'-diacetyllegionaminate + phosphate
   note: natural substrates
   ids: MetaCyc RXN-12238; BRENDA BR50301
- CMP-N,N'-diacetyllegionaminic acid synthase (EC 2.7.7.82): CTP + N,N'-diacetyllegionaminate = CMP-N,N'-diacetyllegionaminate + diphosphate
   note: natural substrates
   ids: MetaCyc RXN-12239; BRENDA BR50311
-  (EC 2.7.7); mannose-1-phosphate guanylyltransferase (EC 2.7.7.13) [Homo sapiens GMPPB; Mus musculus Gmppb; Saccharomyces cerevisiae S288C PSA1; Escherichia coli K-12 manC; Arabidopsis thaliana CYT1, At3g55590, At4g30570]; fucose-1-phosphate guanylyltransferase (EC 2.7.7.30) [Homo sapiens FPGT; Mus musculus Fpgt; Arabidopsis thaliana FKGP]; glucose-1-phosphate guanylyltransferase (EC 2.7.7.34): GTP + D-glucosamine 1-phosphate = diphosphate + GDP-glucosamine
   note: natural substrates
   ids: MetaCyc RXN-12231; BRENDA BS379826,BS401093
-  (EC 2.3.1): GDP-D-glucosamine + acetyl-CoA = H+ + GDP-N-acetyl-D-glucosamine + coenzyme A
   note: natural substrates
   ids: MetaCyc RXN-12232
-  (EC 2.3.1): GDP-4-amino-4,6-dideoxy-alpha-D-N-acetylglucosamine + acetyl-CoA = H+ + GDP-2,4-diacetamido-2,4,6-trideoxy-alpha-D-glucopyranose + coenzyme A
   note: natural substrates
   ids: MetaCyc RXN-12235
-  (EC 2.6.1): GDP-2-acetamido-2,6-dideoxy-alpha-D-xylo-hexos-4-ulose + L-glutamate = GDP-4-amino-4,6-dideoxy-alpha-D-N-acetylglucosamine + 2-oxoglutarate
   note: natural substrates, generic
   ids: MetaCyc RXN-12234
-  (EC 4.2.1): GDP-N-acetyl-D-glucosamine = GDP-2-acetamido-2,6-dideoxy-alpha-D-xylo-hexos-4-ulose + H2O
   note: natural substrates, generic
   ids: MetaCyc RXN-12233
-  (EC 3.2.1): GDP-2,4-diacetamido-2,4,6-trideoxy-alpha-D-glucopyranose + H2O = 2,4-diacetamido-2,4,6-trideoxy-alpha-D-mannopyranose + GDP + H+
   note: natural substrates
   ids: MetaCyc RXN-12236
Gene names in square brackets are Swiss-Prot proteins with that EC number.